Ketoconazole
Pimephales promelas, Comparative Toxicogenomics Database, MeSH D007654

Ketoconazole results in increased expression of mRNA:
- CYP11A, CYP17, FSHR (PMID 22417765)
- CBR1, STAR (PMID 17517826)
- CYP11A1, CYP17A1 (PMID 17571688)
- CYP19A1A (PMID 18423573)
- FSHB (PMID 17236816)

Ketoconazole results in decreased expression of mRNA:
- CYP17A1 (PMID 18423573)
- LHB (PMID 17236816)
- STAR (PMID 22417765)

Ketoconazole affects the expression of mRNA:
- CYP11A, CYP17 (PMID 25564424)

Effects on cell and tissue processes:
- Ketoconazole results in decreased positive regulation of estrogen biosynthetic process, in Ovary (PMID 18423573, 22417765)
- [Ketoconazole results in decreased positive regulation of estrogen biosynthetic process] which results in decreased abundance of Estradiol, in Plasma (PMID 22417765)
- [Ketoconazole results in decreased positive regulation of estrogen biosynthetic process] which results in decreased abundance of Estradiol, in Ovary (PMID 18423573)
- Ketoconazole results in decreased testosterone biosynthetic process, in Testis (PMID 22417765)
- Ketoconazole results in decreased testosterone biosynthetic process, in Ovary (PMID 18423573, 22417765)
- [Ketoconazole results in decreased testosterone biosynthetic process] which results in decreased abundance of Testosterone, in Plasma (PMID 22417765)
